2,3,3',4,4'-pentachlorobiphenyl
Microgadus tomcod, Comparative Toxicogenomics Database, MeSH C067940

Interactions in context:
- 2,3,3',4,4'-pentachlorobiphenyl inhibits the reaction [3,4,3',4'-tetrachlorobiphenyl results in increased expression of CYP1A mRNA] (PMID 16313980)
